MNXR129574: pyridoxal phosphatase

Reaction: 4-Pyridoxylglycine + phosphate = N-(5-Phospho-4-pyridoxyl)glycine + H2O
Not balanced or not checked.
EC numbers: 3.1.3.74 (pyridoxal phosphatase)

The same reaction in each source database:
- SABIO-RK 10270: H2O + N-(5-Phospho-4-pyridoxyl)glycine = Phosphate + 4-Pyridoxylglycine
